A drug

[Properties]
Formula: C11H14N4O2
Exact mass: 234.1117
Mol weight: 234.2545

[Efficacy]
Analgesic, Anti-inflammatory

The drug described above: Epirizole (JP17/USAN)
KEGG drug D01394
Also called: Mebron (TN)

[Classification]
Drugs listed in the Japanese Pharmacopoeia > Chemicals
Drug classes of therapeutic agents [br08360.html] > Antirheumatic and antigout agents
Drug classes of therapeutic agents [br08360.html] > Anesthetics, analgesics and anti-inflammatory drugs

[Cross-references]
CAS: 18694-40-1
PubChem: 7848457
ChEBI: 31545
ChEMBL: CHEMBL1411693
LigandBox: D01394
NIKKAJI: J3.453C
